Curated chemical-gene interactions, Comparative Toxicogenomics Database
Organism: Grapholita molesta

The compound results in decreased activity of protein:
- GSTD1 (PMID 30387866)

Compound: cyhalothrin (MeSH C037304)
